SynGO synapse annotation of Akt1
Organism: Mus musculus
Type: Gene Ontology causal activity model
Rationale: From Results section: "Thin spines are typically considered immature, while stubby and mushroom spines are typically considered mature (Nimchinsky et al., 2002). We overexpessed HSV-Rap1b-GFP or HSV-DN-Akt-GFP into NAc either alone or together for 3 days (Figures 4B and 4C). Rap1b overexpression increased the total density of dendritic spines in NAc MSNs, an effect blocked by concurrent overexpression of DN-Akt; 3-day DN-Akt overexpression by itself did not affect total spine density (Figure 4D). Of the spine subtypes, Rap1b induced a selective increase in the density of thin spines in NAc, an effect blocked by concomitant overexpression of DN-Akt (Figures 4E-4G)." "First, we found that Rap1b overexpression alone, but not in combination with DN-Akt, reduced mean spine head diameter across all spine classes (Figure 4H). To determine if this reflects changes within particular spine types, we analyzed cumulative plots of spine head diameter separately for thin, stubby, and mushroom spines and found that Rap1b overexpression produced a leftward shift in the cumulative curve of both mushroom and stubby spines, indicative of a reduction in head diameter for these spine types. No significant change in the cumulative curve of thin spines was detected (Figures 4I-4K). Collectively, these spine data indicate that the reduction in mean spine head diameter upon Rap1b overexpression in NAc MSNs stems from both an increase in thin spine density and a reduction in the head diameter of more mature spines." From Discussion: "We found that short-term disruption of Akt activity inhibits Rap1b's ability to induce de novo thin spine formation in NAc MSNs, indicating that Akt is a key mediator of Rap1b's effects on synaptic structural plasticity in NAc." 20/01/2021 Dnyanada: P31750 (AKT1_MOUSE) was chosen on the basis of the biological system in which the experiment was conducted as the species of the overexpressed Akt-1 could not be retrieved... Experimental description: From supplemental procedures: "HSV expressing mouse Rap1b was generated in a vector expressing GFP following established protocols (Maze et al., 2010)." Spine morphology was assessed also on mouse brain tissue. From supplemental procedures: "Dendritic spines from HSV-infected neurons were imaged and analyzed using established procedures (Dietz et al., 2012; Gancarz et al., 2015; Golden et al., 2013). HSVs were infused into mice using protocols described in detail below. Mice were trans-cardially perfused for 30-seconds with 1x PBS to clear blood from tissues, followed by 7-minutes of 4% PFA at a flow rate of 7 mls/minute. Brains were post-fixed overnight at 4°C in 4%PFA. 9/4/2018 Pim - Species of over-expressed AKT is not stated in the publication. The authors were contacted for additional information (dd 9/4/2018, [e-mail address] ). Answer:

Annotated activities:
1. activity of Akt1 [PMID 26844834]
   part of: regulation of postsynapse organization (occurs in glutamatergic synapse (part of basal ganglion)) [PMID 26844834]

Gene products: Akt1